Organism: Homo sapiens

Regulation collected from pathway and interaction resources:
TP63 (Tumor protein 63) induces transcription of [this gene product] [HTRI, HTRIdb, DoRothEA confidence D; PMID 17521434]

Intercellular roles and location: ecm, secreted, secreted peptidase inhibitor

Target: WFDC12
Identifier: Q8WWY7
Protein name: WAP four-disulfide core domain protein 12